protein kinase AMP-activated non-catalytic subunit beta 1
Class: enzyme
Family: AMPK subfamily
Genes: human PRKAB1; mouse Prkab1; rat Prkab1

Ligands:
MT47-100 (activator, activation; pKi 5.4; human; PMID 26091167)